AtMYB12 expression in tomato leads to large scale differential modulation in transcriptome and flavonoid content in leaf and fruit tissues
AtMYB12 expression in tomato leads to large scale differential modulation in transcriptome and flavonoid content in leaf and fruit tissues. Ashutosh Pandey, et al. Sci Rep. 2015;5:12412. PMC4513303, Figure 1

CHS, chalcone synthase; CHI, chalcone isomerase; C4H cinnamate 4-hydroxylase; 4CL, 4-coumaroyl CoA ligase; DFR, dihydroflavanol 4-reductase; F3H, flavanone 3-hydroxylase; F3′H, flavonoid 3′-hydroxylase; F3′5′H, flavonoid 3′5′ hydroxylase; FLS, flavonol synthase; GT, glucosyltransferase; PAL, phenylalanine ammonia lyase; RT, rhamnosyltransferase.
